Eplerenone
Canis lupus familiaris, Comparative Toxicogenomics Database, MeSH D000077545

Interactions in context:
- Eplerenone binds to and results in decreased activity of AR protein (PMID 23242577)
